Reaction: 2 D-mannopyranuronic acid = Polymannuronates + H2O
Not balanced or not checked.
Compounds:
- D-mannopyranuronic acid (MNXM1105766; chebi:79047), C6H10O7, charge 0, SMILES O=C(O)[C@H]1OC(O)[C@@H](O)[C@@H](O)[C@@H]1O
- Polymannuronates (MNXM740188; seedM:cpd27897), C24H28O25*2, charge -4, SMILES [*]O[C@@H]1O[C@H](C(=O)[O-])[C@@H](O[C@@H]2O[C@H](C(=O)[O-])[C@@H](O[C@@H]3O[C@H](C(=O)[O-])[C@@H](O[C@@H]4O[C@H](C(=O)[O-])[C@@H](O[*])[C@H](O)[C@@H]4O)[C@H](O)[C@@H]3O)[C@H](O)[C@@H]2O)[C@H](O)[C@@H]1O
- H2O (WATER; mnx:WATER), H2O, charge 0, SMILES [H]O[H]

The same reaction in each source database:
- ModelSEED: H2O + Polymannuronates = 2 D-Mannuronate

Names: polymannuronate hydrolase
EC numbers: 3.2.1.121 (polymannuronate hydrolase)
Source identifiers: ModelSEED rxn41336
MetaNetX MNXR183988
